Relations of Homo sapiens DNAI4 in Comparative Toxicogenomics Database, through Pathway Commons
This database curates links between chemicals and genes. Its gene-to-gene pairs are inferred by rule, often only because both genes are linked to the same chemical, so the cited papers may not show a direct effect.

DNAI4 has its expression controlled by PPARA [PMID 19710929].
DNAI4 is affected by Copper [PMID 20971185]; N(alpha)-methyl-L-tryptophan [PMID 31054353]; aristolochic acid A [PMID 33212167]; benzo[a]pyrene [PMID 22316170, 32417428]; bisphenol A [PMID 31601247]; cisplatin [PMID 27392435]; gold molecular entity [PMID 34973136]; methylarsonous acid [PMID 23487506]; pirinixic acid [PMID 19710929]; propanal [PMID 26079696]; sodium arsenite [PMID 34032870]; sunitinib [PMID 31533062]; trichostatin A [PMID 24935251]; valproic acid [PMID 21427059, 23179753, 29154799].